Tranexamic Acid
Homo sapiens, Comparative Toxicogenomics Database, MeSH D014148

Tranexamic Acid results in decreased activity of protein:
- CYP3A4 (PMID 39023798)

Interactions in context:
- Tranexamic Acid inhibits the reaction [Rotenone results in increased expression of BAX protein] (PMID 19539006)
- Tranexamic Acid inhibits the reaction [Rotenone results in decreased expression of BCL2 protein] (PMID 19539006)
- Tranexamic Acid inhibits the reaction [Rotenone results in increased cleavage of and results in increased activity of CASP3 protein] (PMID 19539006)
- Tranexamic Acid inhibits the reaction [Rotenone results in increased cleavage of CASP9 protein] (PMID 19539006)
- Tranexamic Acid inhibits the reaction [Rotenone results in increased cleavage of PARP1 protein] (PMID 19539006)

Effects on cell and tissue processes:
- Tranexamic Acid affects the reaction [PLAT protein affects cellular metabolic process], in Cerebellar Cortex, Endothelial Cells, Cell Line, Transformed (PMID 27772757)
- Tranexamic Acid inhibits the reaction [PLAT protein results in increased endothelial microparticle formation], in Cerebellar Cortex, Endothelial Cells, Cell Line, Transformed (PMID 27772757)
